# Grin3b
Organism: Mus musculus
Protein name: Glutamate receptor ionotropic, NMDA 3B

Ligands in cell-cell communication lists:
1. Glu (made or released through Gls+Slc17a6+Slc17a7+Slc17a8): listed by NeuronChatDB; Neurotransmitter
2. L-Glutamic acid: listed by MEBOCOST; metabolite receptor